MNXR117328: phenylalanine N-monooxygenase

Reaction: N-hydroxy-L-phenylalanine + an oxidized flavin + H2O = a reduced flavin + O2 + L-phenylalanine
Not balanced or not checked.
Compounds:
- N-hydroxy-L-phenylalanine (MNXM2702; chebi:58726), C9H10NO3, charge -1, SMILES O=C([O-])[C@H](CC1=CC=CC=C1)NO
- an oxidized flavin (MNXM729100; chebi:60531), C12H8N4O2*, charge -1, SMILES [*]N1C2=CC(C)=C(C)C=C2N=C2C(=O)[N-]C(=O)N=C21
- H2O (WATER; mnx:WATER), H2O, charge 0, SMILES [H]O[H]
- a reduced flavin (MNXM728238; chebi:62787), C12H11N4O2*, charge 0, SMILES [*]N1C2=CC(C)=C(C)C=C2NC2=C1NC(=O)NC2=O
- O2 (MNXM735438; chebi:15379), O2, charge 0, SMILES O=O
- L-phenylalanine (MNXM741664; chebi:58095), C9H11NO2, charge 0, SMILES [NH3+][C@@H](CC1=CC=CC=C1)C(=O)[O-]

The same reaction in each source database:
- MetaCyc RXN-12066 (phenylalanine N-monooxygenase; CYP79A2; L-phenylalanine,NADPH:oxygen oxidoreductase (N-hydroxylating); phenylalanine N-hydroxylase): L-phenylalanine + dioxygen + a reduced [NADPH-hemoprotein reductase] => N-hydroxy-L-phenylalanine + an oxidized [NADPH-hemoprotein reductase] + H2O + H+
